Organism: Homo sapiens
Category: Metabolite Pathway / Drug Action

## Description
Olanzapine is an antipsychotic drug used in the management of schizophrenia, bipolar 1 disorder, and agitation associated with these disorders. H1-antihistamines interfere with the agonist action of histamine at the H1 receptor and are administered to attenuate inflammatory process in order to treat conditions such as allergic rhinitis, allergic conjunctivitis, and urticaria. H1-antihistamines act on H1 receptors in T-cells to inhibit the immune response, in blood vessels to constrict dilated blood vessels, and in smooth muscles of lungs and intestines to relax those muscles. H1-antihistamines interfere with the agonist action of histamine at the H1 receptor and are administered to attenuate inflammatory process in order to treat conditions such as allergic rhinitis, allergic conjunctivitis, and urticaria. H1-antihistamines act on H1 receptors in T-cells to inhibit the immune response, in blood vessels to constrict dilated blood vessels, and in smooth muscles of lungs and intestines to relax those muscles. Allergies causes blood vessel dilation which causes swelling (edema) and fluid leakage. Olanzapine also inhibits the H1 histamine receptor on bronchiole smooth muscle myocytes. This normally activates the Gq signalling cascade which activates phospholipase C which catalyzes the production of Inositol 1,4,5-trisphosphate (IP3) and Diacylglycerol (DAG). Because of the inhibition, IP3 doesn't activate the release of calcium from the sarcoplasmic reticulum, and DAG doesn't activate the release of calcium into the cytosol of the endothelial cell. This causes a low concentration of calcium in the cytosol, and it, therefore, cannot bind to calmodulin.Calcium bound calmodulin is required for the activation of myosin light chain kinase. This prevents the phosphorylation of myosin light chain 3, causing an accumulation of myosin light chain 3. This causes muscle relaxation, opening up the bronchioles in the lungs, making breathing easier.

## Proteins
Protein kinase C alpha type (PRKCA, P17252); Myosin light chain kinase, smooth muscle (MYLK, Q15746); Histamine H1 receptor (HRH1, P35367); Voltage-dependent P/Q-type calcium channel subunit alpha-1A (CACNA1A, O00555); Voltage-dependent L-type calcium channel subunit beta-1 (CACNB1, Q02641); Voltage-dependent calcium channel subunit alpha-2/delta-2 (CACNA2D2, Q9NY47); Inositol 1,4,5-trisphosphate receptor type 1 (ITPR1, Q14643); Myosin light chain 3 (MYL3, P08590); Calmodulin-1 (CALM1, P0DP23); Phospholipase; Calmodulin; Kinase

## Genes in the diagram
GNAQ, PLCB1, PPP1CB

## Compounds and other labels in the diagram
Calcium; diacylglycerol; Histamine; Inhibition; Inositol 1,4,5-trisphosphate; Magnesium; Manganese; Olanzapine; Phosphatidylinositol 4,5-bisphosphate; Protein

## References
PMID 29126136, PMID 17139284, PMID 17016423, PMID 6387510, PMID 6385987, PMID 7925473, PMID 12508121, PMID 3417683, PMID 3357795, PMID 2789520, PMID 11118617, PMID 10760467, PMID 9628581, PMID 10198165

Pathway: Olanzapine H1 Antihistamine Smooth Muscle Relaxation Action Pathway (SMP0174924)